Type: protein
Organism: Homo sapiens

Curated causal relations that act on it:
- CD40 (Tumor necrosis factor receptor superfamily member 5) increases the expression of [this protein] by transcriptional regulation (indirect).
  Evidence (PMID 12324477; Homo sapiens, B-lymphocyte): [this protein] expression was weakly but significantly down-regulated by cd27 but up-regulated by cd40.
- CD27 (CD27 antigen) represses the expression of [this protein] by transcriptional regulation (indirect).
  Evidence (PMID 12324477; Homo sapiens): [this protein] expression was weakly but significantly down-regulated by cd27 but up-regulated by cd40.
- FUBP1 (Far upstream element-binding protein 1) represses the expression of [this protein] by transcriptional regulation (indirect).
  Evidence (PMID 19637194; Homo sapiens): FBP1 down-regulates cell cycle inhibitors and proapoptotic genes. Interestingly, we also observed the up-regulation of proapoptotic genes following FBP1 knockdown in Hep3B cells. In particular, elevated expression of the Bcl-2 family members [this protein] and Noxa was detected.

Regulated entity: BIK
Identifier: Q13323
Protein name: Bcl-2-interacting killer